Fatty acid biosynthesis in Alcanivorax borkumensis (strain ATCC 700651 / DSM 11573 / NCIMB 13689 / SK2)

Class: Lipid metabolism

Member: Acyl carrier protein, gene acpP (ABO_1070), UniProt Q0VQN0
  Location: Cytoplasm
  Function: Carrier of the growing fatty acid chain in fatty acid biosynthesis.
  Evidence for the pathway: by sequence model
Member: 3-hydroxydecanoyl-[acyl-carrier-protein] dehydratase, gene fabA (ABO_0835), UniProt Q0VRB5, EC 4.2.1.59, 5.3.3.14
  a (3R)-hydroxyacyl-[ACP] = a (2E)-enoyl-[ACP] + H2O [RHEA:13097]
  (3R)-hydroxydecanoyl-[ACP] = (2E)-decenoyl-[ACP] + H2O [RHEA:41860]
  (2E)-decenoyl-[ACP] = (3Z)-decenoyl-[ACP] [RHEA:23568]
  Location: Cytoplasm
  Evidence for the pathway: by sequence model
